Increase, DNA methyltransferase expression
Key event 1697, AOP-Wiki

Level of organisation: Molecular
Upstream events: dimerization, AHR/ARNT
Downstream events: Increase, hypermethylation of the promotor region of gonadotropin releasing hormone receptor

Part of:
- Embryonic Activation of the AHR leading to Reproductive failure, via epigenetic down-regulation of GnRHR (AOP 310, as key event)